KCNAB1: innate immunity interactions
Curated in InnateDB. Organism: Homo sapiens.

APP physically associates with KCNAB1 (physical association). protein array, PMID 21832049